Process and regulation of STING trafficking
When STING Meets Viruses: Sensing, Trafficking and Response. Zhaohe Li, et al. Front Immunol. 2020;11:2064. PMC7550420, FIGURE 2

The process and regulation of STING trafficking. After stimulated by cytosolic dsDNA, STING dimer exist from the ER to ERGIC, Golgi, and endosomes. The process of trafficking is mediated by diverse proteins. The thick black arrows indicate the pathway that lead to activation and trafficking of STING. The thin black arrows indicate the regulators which positively regulates the trafficking of STING. The white arrows indicate the regulators which negatively regulates the trafficking of STING. Full name of the abbreviations: VPS34 (Vacuolar protein sorting-associated protein 34); SNX8 (Sorting nexin-8); YIPF5 (Yip1 Domain Family Member 5); MTMR3/4 (Myotubularin Related Protein 3); TRAPβ (Translocon-associated protein β); Sec61β (SEC61 Translocon Subunit Beta); iRhom2 (inactive rhomboid 2); ATG9A (Autophagy-related protein 9A); and Cop II (Coat protein II).

Automatic matches of the figure's words to Homo sapiens gene names (unchecked): ATG9A, MTMR3, MTMR4, YIPF5, SNX8, TBK1, IRF3
